ACVR2A/B (Activin receptors type 2 (A/B))
Signalling relations curated in SPIKE. Organism: Homo sapiens.
Actvin and myostatin bind to activin type II receptors (ActRIIA and ActRIIB), and the glycine-serine-rich domains of type I receptors are phosphorylated by type II receptors

- Family with members: ACVR2A, ACVR2B